# Mycobacterium tuberculosis pathway (SMP0713862)

Organism: Homo sapiens
Category: Metabolite Pathway / Disease

## Description
This pathway illustrates the multifaceted interactions between Mycobacterium tuberculosis (strain ATCC 25618 / H37Rv) and Homo sapiens, focusing on immune recognition, metabolic modulation, and virulence-associated transport. At the reception level, host Toll-like receptor 2 (TLR2) recognizes both host-derived regulators (e.g., AldR) and bacterial antigens such as the 6 kDa early secretory antigenic target, initiating innate immune responses. Host lipid signaling is modulated through hydrolysis of phosphatidylinositol derivatives, while nitric oxide synthase 2 serves as a key effector enzyme in antimicrobial defense. Protein interactions reveal bacterial strategies for immune evasion: M. tuberculosis PPE2 inhibits nitric oxide synthase 2, suppressing reactive nitrogen species; phosphate-binding protein PstS1 engages the macrophage mannose receptor to promote uptake; and the low molecular weight protein-tyrosine phosphatase A blocks Caspase-1 activity, interfering with inflammasome-mediated responses. In enzymatic reactions, bacterial alkyl hydroperoxide reductase C detoxifies peroxides, while host enzymes such as dual specificity phosphatase 16 are involved in host-pathogen regulatory exchanges. The transport processes emphasize how M. tuberculosis proteins move from bacterial cytoplasm to host macrophage compartments. Virulence factors including lipoarabinomannan, EsxG/EsxH complexes, Eis, and reductases are delivered into the host cytosol, where they alter immune signaling. Notably, PPE2 can further translocate into the host nucleus, potentially influencing gene regulation and host defense programs. Together, this pathway depicts a dynamic interface where host recognition and antimicrobial mechanisms are counteracted by bacterial modulators, reflecting the balance between pathogen persistence and host immunity during M. tuberculosis infection.

## Proteins
Caspase-1 (CASP1, P29466); Importin subunit beta-1 (KPNB1, Q14974); Toll-like receptor 2 (TLR2, O60603); Hepatocyte growth factor-regulated tyrosine kinase substrate (HGS, O14964); Dual specificity protein phosphatase 16 (DUSP16, Q9BY84); Nitric oxide synthase, inducible (NOS2, P35228); Phosphate-binding protein pstS; Reductase; Transcriptional regulator; Nitric oxide synthase

## Genes in the diagram
pstS1, MRC1, ptpA, sapM, secA2, eccE3, eccD3, eccC3, eccB3, ahpC, KPNA1, eccB5, eccC5, eccD5, eccE5, aldR, esxA, esxG, esxH

## Compounds and other labels in the diagram
1-Phosphatidyl-D-myo-inositol; Acetyl-CoA; Activation; Alcohol; Coenzyme A; Cumene hydroperoxide; Cuminyl alcohol; Hydrogen Ion; Hydrogen phosphate; Inhibition; Macrophage; Nitric oxide; Oxygen; PIP(18:0/18:3(9Z,12Z,15Z)); Protein; transcriptional regulator; Water

## References
PMID 23436998, PMID 21349098, PMID 24363885, PMID 39593272, PMID 11441107, PMID 16880211, PMID 19362712, PMID 9407053, PMID 9630564, PMID 10861283, PMID 14586399, PMID 11489891, PMID 11214970, PMID 7615630, PMID 7627554